A lipid-related gene of Homo sapiens (LIPID MAPS Proteome Database).

Summary: This gene encodes a specific binding protein for a vitamin A family member and is thought to play an important role in retinoic acid-mediated differentiation and proliferation processes. It is structurally similar to the cellular retinol-binding proteins, but binds only retinoic acid at specific sites within the nucleus, which may contribute to vitamin A-directed differentiation in epithelial tissue. [provided by RefSeq, Jul 2008]
Similarity: Belongs to the calycin superfamily. Fatty-acid binding protein (FABP) family.
Reactome pathways: Import of palmitoyl-CoA into the mitochondrial matrix; Pyruvate metabolism; Regulation of pyruvate dehydrogenase (PDH) complex
GO function: retinoic acid binding (IEA); transporter activity (IEA)
GO component: cytosol (IEA)
Domains: Calycin; Calycin-like; Cytosolic fatty-acid binding; Lipocalin/cytosolic fatty-acid binding domain

Name of this entry: CRABP1, cellular retinoic acid binding protein 1 (Homo sapiens).